20S proteasome subunit beta 3
KEGG ortholog K02735
Symbol: PSMB3
EC: 3.4.25.1

[Pathways]
* Proteasome (map03050)
* Alzheimer disease (map05010)
* Parkinson disease (map05012)
* Amyotrophic lateral sclerosis (map05014)
* Huntington disease (map05016)
* Spinocerebellar ataxia (map05017)
* Prion disease (map05020)
* Pathways of neurodegeneration - multiple diseases (map05022)

[Functional classification]
* KEGG Orthology (KO) > Brite Hierarchies > Protein families: metabolism > Peptidases and inhibitors
* KEGG Orthology (KO) > Brite Hierarchies > Protein families: genetic information processing > Proteasome
* Enzymes > 3. Hydrolases > 3.4  Acting on peptide bonds (peptidases) > 3.4.25  Threonine endopeptidases > 3.4.25.1  proteasome endopeptidase complex
* Peptidases and inhibitors > Threonine peptidases > Family T1: proteasome family
* Proteasome > Eukaryotic proteasome > Core particles (20S proteasome) > beta type subunits

[Genes in model organisms]
* Homo sapiens (human): PSMB3
* Mus musculus (house mouse): Psmb3
* Drosophila melanogaster (fruit fly): Prosbeta3
* Caenorhabditis elegans (nematode): pbs-3
* Saccharomyces cerevisiae (budding yeast): PUP3
* Arabidopsis thaliana (thale cress): PBC1, PBC2
* Rattus norvegicus (rat): Psmb3l2, Psmb3
* Danio rerio (zebrafish): psmb3
* Schizosaccharomyces pombe (fission yeast): pup3
* Oryza sativa japonica (Japanese rice): 4328517, OsJ_22127

[Cross-references]
* COG: COG0638

[References]
* Hirano Y et al. Large- and small-scale purification of mammalian 26S proteasomes. Methods Enzymol 399:227-40 (2005) doi:10.1016/S0076-6879(05)99015-0
* Huber EM et al. Immuno- and constitutive proteasome crystal structures reveal differences in substrate and inhibitor specificity. Cell 148:727-38 (2012) doi:10.1016/j.cell.2011.12.030
* Smyth KA and Belote JM. The dominant temperature-sensitive lethal DTS7 of Drosophila melanogaster encodes an altered 20S proteasome beta-type subunit. Genetics 151:211-20 (1999) PMID:9872961
